L-leucine biosynthesis in Leptospira interrogans serogroup Icterohaemorrhagiae serovar copenhageni (strain Fiocruz L1-130)

Class: Amino-acid biosynthesis

Sub-pathway: L-leucine from 3-methyl-2-oxobutanoate
Step 1 of 4: 2-isopropylmalate synthase, gene leuA (LIC_11726), UniProt Q72RL9, EC 2.3.3.13
  3-methyl-2-oxobutanoate + acetyl-CoA + H2O = (2S)-2-isopropylmalate + CoA + H(+) [RHEA:21524]
  Cofactors: Mn(2+)
  Location: Cytoplasm
  Function: Catalyzes the condensation of the acetyl group of acetyl-CoA with 3-methyl-2-oxobutanoate (2-ketoisovalerate) to form 3-carboxy-3-hydroxy-4-methylpentanoate (2-isopropylmalate).
  Evidence for the pathway: by sequence model
Step 2 of 4: 3-isopropylmalate dehydratase large subunit, gene leuC (LIC_11822), UniProt Q72RC4, EC 4.2.1.33
  (2R,3S)-3-isopropylmalate = (2S)-2-isopropylmalate [RHEA:32287]
  Cofactors: [4Fe-4S] cluster
  Function: Catalyzes the isomerization between 2-isopropylmalate and 3-isopropylmalate, via the formation of 2-isopropylmaleate.
  Evidence for the pathway: by sequence model
Step 2 of 4: 3-isopropylmalate dehydratase small subunit, gene leuD (LIC_11821), UniProt Q72RC5, EC 4.2.1.33
  (2R,3S)-3-isopropylmalate = (2S)-2-isopropylmalate [RHEA:32287]
  Function: Catalyzes the isomerization between 2-isopropylmalate and 3-isopropylmalate, via the formation of 2-isopropylmaleate.
  Evidence for the pathway: by sequence model
Step 3 of 4: 3-isopropylmalate dehydrogenase, gene leuB (LIC_11768), UniProt Q72RH7, EC 1.1.1.85
  (2R,3S)-3-isopropylmalate + NAD(+) = 4-methyl-2-oxopentanoate + CO2 + NADH [RHEA:32271]
  Cofactors: Mg(2+), Mn(2+)
  Location: Cytoplasm
  Function: Catalyzes the oxidation of 3-carboxy-2-hydroxy-4-methylpentanoate (3-isopropylmalate) to 3-carboxy-4-methyl-2-oxopentanoate. The product decarboxylates to 4-methyl-2 oxopentanoate.
  Evidence for the pathway: by sequence model
